Organism: Homo sapiens
Source: CollecTRI2
Regulator class: DNA-binding transcription factor
Content: signed links from curated resources and from text mining of abstracts (ExTRI2); counts in brackets are statements of an increase or a decrease

Activated targets (72):
- POLE3 (DNA polymerase epsilon 3, accessory subunit): TFactS; PMID 16403426
- PLK3 (polo like kinase 3): ExTRI2, TFactS (2 up, 0 down); PMID 18439978
- MYCN (MYCN proto-oncogene, bHLH transcription factor): ExTRI2, HTRI, TFactS, DoRothEA_A (3 up, 0 down); PMID 12438307
- MMP14 (matrix metallopeptidase 14): ExTRI2; PMID 26145228
- GMNN (geminin DNA replication inhibitor): TFactS, GEREDB (2 up, 0 down); PMID 14990995
- FGF2 (fibroblast growth factor 2): ExTRI2, TFactS (2 up, 0 down); PMID 19564414, 34873170
- CDKN1A (cyclin dependent kinase inhibitor 1A): ExTRI2, TRRUST, TFactS, GEREDB, NTNU Curated, DoRothEA_A (6 up, 3 down); PMID 10030670, 17008321, 15175242, 17167174
- MAT2A (methionine adenosyltransferase 2A): ExTRI2, TFactS; PMID 17317269
- CCND3 (cyclin D3): TFactS; PMID 12611887
- EPAS1 (endothelial PAS domain protein 1): ExTRI2 (3 up, 0 down); PMID 28903320
- FGFR2 (fibroblast growth factor receptor 2): ExTRI2, TFactS, GEREDB, NTNU Curated (4 up, 0 down); PMID 12944911
- HELLS (helicase, lymphoid specific): ExTRI2; PMID 30779712, 22157815
- IL6R (interleukin 6 receptor): ExTRI2; PMID 21837779
- CCNB1 (cyclin B1): ExTRI2, TRRUST, NTNU Curated (2 up, 0 down); PMID 17098936, 15855772
- CCNE1 (cyclin E1): NTNU Curated; PMID 14627988
- PRC1 (protein regulator of cytokinesis 1): ExTRI2 (3 up, 0 down); PMID 37647439
- CDCA4 (cell division cycle associated 4): TFactS, GEREDB (2 up, 0 down); PMID 16984923
- IGF2 (insulin like growth factor 2): ExTRI2 (6 up, 1 down); PMID 23530192, 24802266
- FBXO5 (F-box protein 5): TFactS; PMID 18439978
- JAM2 (junctional adhesion molecule 2): ExTRI2; PMID 19164472
- E2F1 (E2F transcription factor 1): ExTRI2, HTRI, TFactS, DoRothEA_A (4 up, 0 down); PMID 14576826, 7958836, 19917728, 17135268, 20889924, 12063292
- SGO1 (shugoshin 1): ExTRI2; PMID 34365840
- DHFR (dihydrofolate reductase): ExTRI2; PMID 10733529
- CCNA2 (cyclin A2): ExTRI2, TRRUST (3 up, 0 down); PMID 16909110, 15855772, 15718499, 10733529
- POLD3 (DNA polymerase delta 3, accessory subunit): ExTRI2; PMID 12748276
- AURKA (aurora kinase A): ExTRI2, TRRUST, TFactS, DoRothEA_A (8 up, 0 down); PMID 18776222, 22894933
- MNX1 (motor neuron and pancreas homeobox 1): ExTRI2 (2 up, 0 down); PMID 15772702
- CDC6 (cell division cycle 6): ExTRI2, TRRUST, TFactS, NTNU Curated, DoRothEA_A (6 up, 0 down); PMID 18541154, 12411495, 12063292, 10733529, 20048262
- PLK4 (polo like kinase 4): ExTRI2, TFactS (2 up, 0 down); PMID 18439978
- MCM7 (minichromosome maintenance complex component 7): TFactS, GEREDB, DoRothEA_A (3 up, 0 down); PMID 14990995
- IL6 (interleukin 6): ExTRI2; PMID 15772702
- FBN2 (fibrillin 2): TFactS; PMID 19142862
- RRM2 (ribonucleotide reductase regulatory subunit M2): ExTRI2 (3 up, 0 down); PMID 26921499
- MAP3K5 (mitogen-activated protein kinase kinase kinase 5): HTRI, TRRUST, TFactS, DoRothEA_A (2 up, 0 down); PMID 16512785
- CCND1 (cyclin D1): ExTRI2; PMID 37187020, 32020730
- PLK1 (polo like kinase 1): ExTRI2, TRRUST, TFactS, DoRothEA_A (3 up, 0 down); PMID 16909110, 18439978
- MYC (MYC proto-oncogene, bHLH transcription factor): ExTRI2; PMID 10823896
- MCM10 (minichromosome maintenance 10 replication initiation factor): TFactS, GEREDB (2 up, 0 down); PMID 15195143
- DDB2 (damage specific DNA binding protein 2): ExTRI2, NTNU Curated; PMID 17173070
- PCSK6 (proprotein convertase subtilisin/kexin type 6): ExTRI2, TFactS, GEREDB (3 up, 0 down); PMID 17825503
- TOPBP1 (DNA topoisomerase II binding protein 1): TFactS, GEREDB (2 up, 0 down); PMID 15195143
- MCM8 (minichromosome maintenance 8 homologous recombination repair factor): GEREDB; PMID 16325355
- FBXO43 (F-box protein 43): TFactS; PMID 18439978
- MIR17HG (miR-17-92a-1 cluster host gene): ExTRI2 (3 up, 0 down); PMID 34681596, 17135249, 23749113
- MCM5 (minichromosome maintenance complex component 5): TFactS, DoRothEA_A (2 up, 0 down); PMID 10327050
- MYB (MYB proto-oncogene, transcription factor): ExTRI2; PMID 10823896
- E2F2 (E2F transcription factor 2): ExTRI2 (2 up, 1 down); PMID 19917728, 29617434
- BCL2 (BCL2 apoptosis regulator): ExTRI2; PMID 33841572
- CDC25B (cell division cycle 25B): ExTRI2 (2 up, 0 down); PMID 38194158
- WDR77 (WD repeat domain 77): ExTRI2 (2 up, 0 down); PMID 27274086
- CDCA7 (cell division cycle associated 7): TFactS; PMID 16580749
- FOSB (FosB proto-oncogene, AP-1 transcription factor subunit): ExTRI2 (4 up, 0 down); PMID 30963104
- MEG3 (maternally expressed 3): ExTRI2; PMID 26233544
- CD163 (CD163 molecule): ExTRI2; PMID 37647439
- CDK1 (cyclin dependent kinase 1): ExTRI2, TRRUST, NTNU Curated (3 up, 0 down); PMID 16909110, 15510213, 10733529
- CDKN2A (cyclin dependent kinase inhibitor 2A): ExTRI2, HTRI, TFactS, DoRothEA_A (3 up, 0 down); PMID 19340300, 11883935, 15175242
- MEX3A (mex-3 RNA binding family member A): ExTRI2; PMID 36276637
- ABCB10 (ATP binding cassette subfamily B member 10): ExTRI2; PMID 25220178
- FOXO1 (forkhead box O1): TFactS; PMID 17482685
- ASF1B (anti-silencing function 1B histone chaperone): TFactS; PMID 17328667
- TP53BP2 (tumor protein p53 binding protein 2): ExTRI2, TFactS, DoRothEA_A (4 up, 0 down); PMID 15731768, 15592436
- PPP1R13B (protein phosphatase 1 regulatory subunit 13B): ExTRI2, TFactS (2 up, 0 down); PMID 15731768
- PPARGC1A (PPARG coactivator 1 alpha): ExTRI2; PMID 37395281
- MCM6 (minichromosome maintenance complex component 6): TFactS, DoRothEA_A (2 up, 0 down); PMID 10327050
- CDT1 (chromatin licensing and DNA replication factor 1): TFactS, GEREDB (2 up, 0 down); PMID 14990995
- NPAT (nuclear protein, coactivator of histone transcription): TFactS; PMID 12665581
- BIRC5 (baculoviral IAP repeat containing 5): ExTRI2, TFactS, NTNU Curated (3 up, 0 down); PMID 15271987, 37647439
- ITGA10 (integrin subunit alpha 10): ExTRI2; PMID 24287699
- CREB1 (cAMP responsive element binding protein 1): ExTRI2; PMID 30591585
- ATM (ATM serine/threonine kinase): ExTRI2, GEREDB, Pavlidis2021 (4 up, 0 down); PMID 18469863, 12527885, 18235226
- EZH2 (enhancer of zeste 2 polycomb repressive complex 2 subunit): ExTRI2 (2 up, 0 down); PMID 15184867, 25017995, 24850841
- IL10 (interleukin 10): ExTRI2; PMID 37647439

Repressed targets (15):
- ENG (endoglin): ExTRI2; PMID 26145228
- ERICD (E2F1-regulated inhibitor of cell death): ExTRI2, TRRUST (2 up, 1 down); PMID 24168400
- MYBL2 (MYB proto-oncogene like 2): ExTRI2 (1 up, 1 down); PMID 10733529, 8760872
- CAV1 (caveolin 1): ExTRI2 (1 up, 2 down); PMID 29330306
- TNFSF10 (TNF superfamily member 10): ExTRI2; PMID 35428370
- IL23A (interleukin 23 subunit alpha): ExTRI2; PMID 18663357
- VEGFA (vascular endothelial growth factor A): ExTRI2, TRRUST; PMID 21372519
- DKK3 (dickkopf Wnt signaling pathway inhibitor 3): ExTRI2; PMID 31423109
- TNFRSF10B (TNF receptor superfamily member 10b): ExTRI2 (1 up, 1 down); PMID 35428370
- KLF4 (KLF transcription factor 4): ExTRI2; PMID 36276637
- RB1 (RB transcriptional corepressor 1): ExTRI2; PMID 31839743
- TERT (telomerase reverse transcriptase): TFactS; PMID 12368233
- FAS (Fas cell surface death receptor): ExTRI2 (1 up, 1 down); PMID 35428370
- TP53 (tumor protein p53): ExTRI2 (1 up, 3 down); PMID 18663357, 15175242, 15855772
- SERPINE1 (serpin family E member 1): GEREDB; PMID 17230448

Targets with no sign in the literature, given a positive sign by the database's default rules (30):
- CDC45 (cell division cycle 45): TFactS
- MIR432 (microRNA 432): ExTRI2; PMID 26942465
- CUX1 (cut like homeobox 1): TRRUST; PMID 18347061
- MAPK8 (mitogen-activated protein kinase 8): ExTRI2, TRRUST; PMID 20800677, 34418232
- BOK (BCL2 family apoptosis regulator BOK): ExTRI2; PMID 16772296
- SNAI1 (snail family transcriptional repressor 1): ExTRI2; PMID 34365840
- RACGAP1 (Rac GTPase activating protein 1): ExTRI2; PMID 32953750
- XRCC1 (X-ray repair cross complementing 1): ExTRI2; PMID 19031698
- BRCA1 (BRCA1 DNA repair associated): HTRI; PMID 17106239
- RBL1 (RB transcriptional corepressor like 1): NTNU Curated; PMID 10068462
- CDK2 (cyclin dependent kinase 2): ExTRI2; PMID 32020730
- PRKAR1B (protein kinase cAMP-dependent type I regulatory subunit beta): ExTRI2; PMID 34513297
- CDH1 (cadherin 1): ExTRI2; PMID 34365840
- TFE3 (transcription factor binding to IGHM enhancer 3): TRRUST; PMID 12748276
- MIR125A (microRNA 125a): ExTRI2; PMID 31423109
- FOXM1 (forkhead box M1): ExTRI2; PMID 37499929
- HOOK1 (hook microtubule tethering protein 1): ExTRI2; PMID 37085921
- TP73 (tumor protein p73): HTRI, DoRothEA_A; PMID 15210709
- ROCK1 (Rho associated coiled-coil containing protein kinase 1): ExTRI2; PMID 33844975
- HDAC9 (histone deacetylase 9): ExTRI2; PMID 31500558
- SLC1A5 (solute carrier family 1 member 5): ExTRI2, NTNU Curated; PMID 23353822
- MT1G (metallothionein 1G): HTRI; PMID 15735762
- TRAF1 (TNF receptor associated factor 1): ExTRI2; PMID 24952347
- CAV2 (caveolin 2): ExTRI2; PMID 16909110
- MIRLET7A1 (microRNA let-7a-1): ExTRI2; PMID 27900039
- MIR106B (microRNA 106b): ExTRI2; PMID 27900039
- SIRT1 (sirtuin 1): ExTRI2; PMID 23954321
- RAD18 (RAD18 E3 ubiquitin protein ligase): ExTRI2, NTNU Curated; PMID 22391204
- TK1 (thymidine kinase 1): ExTRI2; PMID 15014447
- NEO1 (neogenin 1): ExTRI2, NTNU Curated; PMID 21059867

Regulator: E2F3 (E2F transcription factor 3)
